ITGA/B-RHOG-RAC signaling pathway
KEGG network element N00951, Homo sapiens
Type: Reference

## Definition
FN1 -> (ITGA+ITGB) -> RHOG -> (DOCK1+ELMO) -> RAC

## Steps
Step 1: FN1 activates (ITGA+ITGB) ((ITGA1, ITGA2, ITGA2B, ITGA3, ITGA4, ITGA5, ITGA7, ITGA8, ITGA9, ITGA10, ITGA11, ITGAV)+(ITGB1, ITGB3, ITGB4, ITGB5, ITGB6, ITGB7, ITGB8)).
Step 2: (ITGA+ITGB) activates RHOG.
Step 3: RHOG activates (DOCK1+ELMO) (DOCK1+(ELMO1, ELMO2, ELMO3)).
Step 4: (DOCK1+ELMO) activates RAC (RAC1, RAC2, RAC3).

## Genes
  FN1; fibronectin 1 (GeneID 2335)
  ITGA1; integrin subunit alpha 1 (GeneID 3672)
  ITGA2; integrin subunit alpha 2 (GeneID 3673)
  ITGA2B; integrin subunit alpha 2b (GeneID 3674)
  ITGA3; integrin subunit alpha 3 (GeneID 3675)
  ITGA4; integrin subunit alpha 4 (GeneID 3676)
  ITGA5; integrin subunit alpha 5 (GeneID 3678)
  ITGA7; integrin subunit alpha 7 (GeneID 3679)
  ITGA8; integrin subunit alpha 8 (GeneID 8516)
  ITGA9; integrin subunit alpha 9 (GeneID 3680)
  ITGA10; integrin subunit alpha 10 (GeneID 8515)
  ITGA11; integrin subunit alpha 11 (GeneID 22801)
  ITGAV; integrin subunit alpha V (GeneID 3685)
  ITGB1; integrin subunit beta 1 (GeneID 3688)
  ITGB3; integrin subunit beta 3 (GeneID 3690)
  ITGB4; integrin subunit beta 4 (GeneID 3691)
  ITGB5; integrin subunit beta 5 (GeneID 3693)
  ITGB6; integrin subunit beta 6 (GeneID 3694)
  ITGB7; integrin subunit beta 7 (GeneID 3695)
  ITGB8; integrin subunit beta 8 (GeneID 3696)
  RHOG; ras homolog family member G (GeneID 391)
  DOCK1; dedicator of cytokinesis 1 (GeneID 1793)
  ELMO1; engulfment and cell motility 1 (GeneID 9844)
  ELMO2; engulfment and cell motility 2 (GeneID 63916)
  ELMO3; engulfment and cell motility 3 (GeneID 79767)
  RAC1; Rac family small GTPase 1 (GeneID 5879)
  RAC2; Rac family small GTPase 2 (GeneID 5880)
  RAC3; Rac family small GTPase 3 (GeneID 5881)

## Network maps
  Salmonella (nt06181)
  Yersinia (nt06183)

## References
  Katoh H and Negishi M. RhoG activates Rac1 by direct interaction with the Dock180-binding protein Elmo. Nature 424:461-4 (2003) doi:10.1038/nature01817
  Lawson CD and Burridge K. The on-off relationship of Rho and Rac during integrin-mediated adhesion and cell migration. Small GTPases 5:e27958 (2014) doi:10.4161/sgtp.27958
  Guan X et al. Rho GTPases and related signaling complexes in cell migration and invasion. Exp Cell Res 388:111824 (2020) doi:10.1016/j.yexcr.2020.111824
